Organism: Homo sapiens
Category: Drug Action

Compounds and other labels in the diagram:
Paraldehyde

Pathway: Paraldehyde Drug Metabolism Action Pathway (PW145989)